RAB38 (RAB38, member RAS oncogene family)
Signalling relations curated in SPIKE. Organism: Homo sapiens.

Member of: Rab GTPases (family)